SMAD4 (SMAD family member 4)
Homo sapiens, TRRUST v2

Content: regulatory links found by sentence-based text mining and checked by hand

Activated targets (6):
- APOC3 (apolipoprotein C3): PMID 10995777
- BAMBI (BMP and activin membrane bound inhibitor): PMID 15240101
- CDKN1A (cyclin dependent kinase inhibitor 1A): PMID 10878024
- RUNX1T1 (RUNX1 partner transcriptional co-repressor 1): PMID 21540640
- SERPINE1 (serpin family E member 1): PMID 9765209
- TNC (tenascin C): PMID 15001984

Repressed targets (2):
- BTRC (beta-transducin repeat containing E3 ubiquitin protein ligase): PMID 14988407
- DACH1 (dachshund family transcription factor 1): PMID 14525983

Targets, direction not stated (18):
- AHR (aryl hydrocarbon receptor): PMID 11259615
- BCL2 (BCL2 apoptosis regulator): PMID 24739390
- BGLAP (bone gamma-carboxyglutamate protein): PMID 11278818
- CDKN2B (cyclin dependent kinase inhibitor 2B): PMID 19419955
- COL7A1 (collagen type VII alpha 1 chain): PMID 9843964
- EPO (erythropoietin): PMID 14741200
- FBXO32 (F-box protein 32): PMID 20065949
- FSTL3 (follistatin like 3): PMID 11571638
- GLI1 (GLI family zinc finger 1): PMID 24739390
- HP (haptoglobin): PMID 11331273
- JUN (Jun proto-oncogene, AP-1 transcription factor subunit): PMID 10022869
- MYC (MYC proto-oncogene, bHLH transcription factor): PMID 17132729
- POR (cytochrome p450 oxidoreductase): PMID 21393444
- SKIL (SKI like proto-oncogene): PMID 22674574
- SMAD7 (SMAD family member 7): PMID 10559222, 10823886
- TGFB1 (transforming growth factor beta 1): PMID 21968601
- UCP2 (uncoupling protein 2): PMID 21935467
- ZFP36 (ZFP36 zinc finger CCCH-type): PMID 12754205
